Osbp, oxysterol binding protein (Mus musculus)

Lipid-related gene in the LIPID MAPS Proteome Database (LMP006610). Gene ID 76303. UniProt Q3B7Z2.

Synonyms: 1110018F06Rik; AW559088; mKIAA4220
Map Location: 19 A 19 8.58 cM
Function: Binds cholesterol and a range of oxysterols. Cholesterol binding promotes the formation of a complex with PP2A and a tyrosine phosphatase which dephosphorylate ERK1/2, whereas 25- hydroxycholesterol causes its disassembly. Regulates cholesterol efflux by decreasing ABCA1 stability (By similarity). {ECO:0000250}.
Similarity: Belongs to the OSBP family. {ECO:0000305}.
Similarity: Contains 1 PH domain. {ECO:0000255 PROSITE- ProRule:PRU00145}.
Subcellular Location: Cytoplasm {ECO:0000250}. Golgi apparatus membrane {ECO:0000250}; Peripheral membrane protein {ECO:0000250}. Note=When bound to oxysterols, translocates to the periphery of Golgi membranes. {ECO:0000250}.
Subunit: Homodimer or homotrimer. Interacts with VAPA (By similarity). {ECO:0000250}.
Reactome pathways: Metabolism; Metabolism of lipids and lipoproteins; Sphingolipid de novo biosynthesis; Sphingolipid metabolism
GO function: lipid binding (IEA)
GO process: lipid transport (IEA)
GO component: cell junction (IEA); Golgi apparatus (IEA); membrane (IEA); nucleolus (IEA)
Domains: Oxysterol-binding protein; Oxysterol-binding protein, conserved site; Pleckstrin homology domain; Pleckstrin homology-like domain